Reaction catalysed:
- phylloquinone + reduced [NADPH--hemoprotein reductase] + O2 = omega-hydroxyphylloquinone + oxidized [NADPH--hemoprotein reductase] + H2O + H(+)
Rhea reactions: phylloquinone + reduced [NADPH--hemoprotein reductase] + O2 = omega-hydroxyphylloquinone + oxidized [NADPH--hemoprotein reductase] + H2O + H(+) (RHEA:41516); menaquinone-4 + reduced [NADPH--hemoprotein reductase] + O2 = omega-hydroxymenaquinone-4 + oxidized [NADPH--hemoprotein reductase] + H2O + H(+) (RHEA:41520)
Cofactors recorded on its proteins: heme (2)
Pathways recorded on its proteins:
- Lipid metabolism; arachidonate metabolism (2)
- Cofactor degradation; phylloquinone degradation (2)
- Lipid metabolism; leukotriene B4 degradation (1)
- Lipid metabolism; oxylipin biosynthesis (1)
- Xenobiotic degradation (1)

Swiss-Prot proteins (2 in 1 organisms):
- Homo sapiens (Human): CYP4F2 (P78329), CYP4F11 (Q9HBI6)

This is EC 1.14.14.78, phylloquinone omega-hydroxylase.
Other names: CYP4F11; CYP4F2
Class: Oxidoreductases (EC 1.-.-.-) > Acting on paired donors, with incorporation or reduction of molecular oxygen. The oxygen incorporated need not be derived from O2 (EC 1.14.-.-) > With reduced flavin or flavoprotein as one donor, and incorporation of one atom of oxygen (EC 1.14.14.-)
Comments:
- A cytochrome P450 (heme-thiolate) protein isolated from human tissue.
- The enzyme will also act on menaquinone-4.
- Prolonged action of CYP4F2, but not CYP4F11, on the omega hydroxyl group oxidizes it to the corresponding carboxylic acid.
- CYP4F2 also oxidizes leukotriene B4; see EC 1.14.13.30.
- Formerly EC 1.14.13.194.
